Ortholog: trehalose transport system substrate-binding protein
KEGG ortholog K17311
Symbol: treS

Pathways
ABC transporters (map02010)

Functional classification
KEGG Orthology (KO) > Brite Hierarchies > Protein families: signaling and cellular processes > Transporters
Transporters > ABC transporters, prokaryotic type > Saccharide, polyol, and lipid transporters > Trehalose transporter

Cross-references
COG: COG1653
TC: 3.A.1.1.15

References
Elferink MG et al. Sugar transport in Sulfolobus solfataricus is mediated by two families of binding protein-dependent ABC transporters. Mol Microbiol 39:1494-503 (2001) doi:10.1046/j.1365-2958.2001.02336.x
